4-nonylphenol
Daphnia magna, Comparative Toxicogenomics Database, MeSH C041594

4-nonylphenol results in increased expression of mRNA:
- GLRX, GSTD1, GSTM1, GSTS1, GSTZ1 (PMID 30612256)
- VTG2 (PMID 21216345)

4-nonylphenol results in decreased expression of mRNA:
- HSP70 (PMID 30612256)
